1-Methyl-4-phenylpyridinium (part 1 of 10)
Homo sapiens, Comparative Toxicogenomics Database, MeSH D015655

1-Methyl-4-phenylpyridinium results in increased expression of mRNA:
- A4GALT, AARS1, ABHD15, ABR, ACKR3, ADA2, ADAM33, ADAM9, ADGRB2, ADM2, ADRA2B, AEBP1, AGT, AHNAK2, AIF1L, AK4, AKNA, ALAS1, ALDH1L2, AMBP, ANAPC16, ANAPC5, ANKRD24, ANKRD9, ANXA11, APCDD1, APLNR, AR, ARG2, ARHGAP23, ARID5A, ARL4C, ARL4D, ASNS, ASS1, ASS1P11, ASS1P7, ASS1P9, ATF3, ATF4, ATF4P4, ATF5, ATP2A3, ATP4A, ATP6V0E1, AVPI1, AXL, B3GNT2, B4GALNT3, BAIAP2-DT, BBIP1, BCAM, BCAT1, BCAT2, BCOR, BDKRB2, BLTP3A, BLVRB, BOK, C11orf96, C12orf76, C17orf58, C1orf115, C1orf54, C20orf203, CA4, CACNG5, CALD1, CAMKK1, CARD14, CARS1, CASZ1, CBS, CBX4, CCDC18-AS1, CCDC8, CCDC92, CCR7, CD248, CD55, CDC42EP1, CDK18, CDKN1A, CDS1, CEBPB, CEBPG, CFAP61, CFC1, CHAC1, CHCHD10, CHPT1, CHRND, CHST1, CHST3, CHST8, CLDN3, CLDN4, CLDN5, CLDN6, CLEC4G, CLGN, CLMP, CMC4, CMTM4, CNN2, COL11A1, COL18A1, COL9A2, COLGALT2, COX6B2, CPLX3, CPNE2, CPNE9, CPT1A, CRB2, CREB3L1, CREG1, CRYL1, CTH, CTSL, CYP2R1, CYSTM1, DBH-AS1, DDIT4, DDR2, DIRAS1, DKK3, DLG4, DLK1, DNASE2, DOC2B, DOCK6, DRAM2, DRC11, DSG2, DUSP14, DUSP5, DUSP5P1, ECEL1, EFHD1, EGFL7, EIF4EBP1, ELFN2, EML2, EMP3, ENDOD1, EPDR1, EPHA2, EPOR, EPPK1 (PMID 24810058)
- EXOC3L1, FABP3, FAIM2, FAM131C, FAM13A-AS1, FAM149A, FAM163B, FAM222A, FAM78A, SACK1G, FAM85A, FBLL1, FBXO27, FCGRT, FDFT1, FGF11, FGF17, FGF19, FLNC, FMNL1, FNDC10, FNDC11, FOXO6, FOXS1, FTH1, FUT1, FZD6, GABRD, GADD45G, GAL, GALK1, GARIN5B, GARS1, GART, GAS2L1, GAS5, GAS6, GATAD2A, GDF15, GFPT2, GIPC3, GIPR, GLB1L2, GM2A, GMPR, GNG7, GPR142, GPR155, GPR3, GPR37, GPRC5C, GPT2, GPX8, GRB10, GRIN2D, GRPEL2, GSDMB, GTF2H2B, GTPBP2, GYG1, H1-0, HAX1, HBQ1, HCFC1R1, HCK, HCN2, HEBP1, HERPUD1, HES4, HES7, HEXB, HK2, HLA-A, HLA-E, HNRNPD, HRC, HSD17B14, HSPB1, IARS1, ICAM5, IFITM1, IFRD1, IGHD, IGHM, IGSF21, IGSF8, IL13RA1, IMPA2, INF2, INHBE, IRAK1, IRF2BP2, IRF2BPL, IRX1, ISG15, ISLR, ITGA2B, ITGA4, ITGB1BP1, JDP2, KASH5, KCNH6, KCNIP1, KCNJ4, KCNJ5, KCNK3, KCNK6, KCNQ1, KCNT1, KCNT2, KIAA0930, KIF19, KISS1, KLF15, KLF16, KLF9, KLHDC8A, KLK1, KREMEN1, KRT33B, LARP6, LDLRAD4, LGALS3BP, LINC00662, LINC00960, LINC01548, LINC02249, LINC02482, LINC02525, LITAF, LLGL2, LOXL1, LOXL4, LRIG1, LRP11, LRRC75B, MAL, MAP4K2, MAPK15, ME1, MEG3, METRNL, MFAP2, MFAP4, MFNG, MGMT, MIOX, MLST8, MMP17, MOCOS (PMID 24810058)
- MPO, MPST, MRC2, MTA1, MTHFD1L, MTHFD2, MTSS2, MYL1, MYO1D, MYORG, N4BP2L2, N4BP3, NACC2, NCR3LG1, NEUROD2, NEUROD4, NHLH1, NID1, NINJ1, NKD2, NMB, NOXA1, NPAS1, NPTX2, NQO1, NR3C1, NR4A1, NRTN, NTSR1, OGFRL1, OLFM1, P2RX1, P2RX2, PADI2, PALD1, PALM3, PANX2, PCBD1, PCK2, PCYT2, PDE10A, PDLIM3, PDZD8, PGGHG, PGPEP1, PHGDH, PHLDA3, PHLDB3, PHYHIP, PIR, PKD1, PKN1, PLA2G3, PLAAT1, PLCB2, PLEKHA4, PLIN3, PLP2, PLPP7, PLXND1, PMAIP1, PMEL, PPARGC1B, PPDPF, PPL, PPP1R1A, PRAME, PRKCD, PRKD2, PROB1, PRSS8, PSAT1, PSAT1P3, PSPH, PTGIR, PTPMT1, PTPRH, PTPRM, PTPRN, PTPRO, PYCR1, QPCT, QSOX2, R3HDM2, RAB11FIP1, RAB11FIP4, RAB39B, RAB3IP, RAB4A, RAC2, RAMP2, RARA, RASD2, RASL10B, RBFOX3, RBM24, RBPMS2, RD3, RENBP, RFFL, RFNG, RFPL4B, RGS16, RHBDF1, RHBDF2, RHOQ, RHOV, RHPN1, RHPN1-AS1, RHPN2, RILP, RILPL1, RIMS3, RNF112, ROBO3, RPH3AL, RPL18P11, RPL18P13, RPL23P8, RPS27, RRAS, RREB1, RYR1, S100A4, S100A6, S1PR3, SARS1, SBK2, SCARF1, SCN4A, SCPEP1, SERPINB6, SERPINF1, SESN2, SEZ6, SGPP2, SH2B3, SH3BP4, SH3RF3, SHANK3, SHD, SHFL, SHISA2, SHISAL1, SHMT2, SIT1, SIX2, SIX3, SLC12A4, SLC12A7 (PMID 24810058)
- SLC16A14, SLC16A3, SLC16A6, SLC16A9, SLC1A4, SLC29A1, SLC32A1, SLC38A4, SLC38A6, SLC39A14, SLC3A2, SLC6A15, SLC6A16, SLC6A17, SLC7A1, SLC7A11, SLC7A3, SLC7A5, SLC9A5, SLCO4C1, SMIM10L2A, SMIM30, SMTNL2, SNAI2, SNCB, SNHG7, SNTA1, SOWAHA, SOX8, SPINT2, SPOCK2, SRL, SRXN1, SSC4D, SSTR3, ST6GALNAC5, STAC2, STARD10, STC2, STN1, STX3, STXBP2, SUN1, SYNGR2, SYNPO, SYPL2, SYT13, SYT2, SYT3, SYT7, TAFA5, TAGLN2, TBC1D16, TBXA2R, TCIM, TCP10L, TENT5C, TET1, TH, TICAM1, TMC6, TMEM132E, TMEM161A, TMEM176A, TMEM176B, TMEM190, TMEM240, TMEM52, TNFAIP2, TIPE1, TNFRSF10B, TNFRSF10D, TNFRSF1A, TNFRSF1B, TNNI1, TNNI3, TNS1, TPPP3, TRAF5, TRARG1, TRIB3, TRIM66, TRIM72, TRPM4, TRPV2, TSC22D3, TSHZ3, TSPAN15, TSPO, TTYH2, TUNAR, UAP1L1, UBE2QL1, UBTD1, ULBP1, UNC5B, USH1G, VEGFA, VGF, WARS1, WDFY2, WSCD1, XBP1, XPO1, XPOT, YARS1, YBX3, ZBTB42, ZEB1-AS1, ZFAS1, ZFP36, ZNF204P, ZNF449, ZNF600, ZNF702P (PMID 24810058)
- BDNF, CREB5, DAXX, EPAS1, FGF2, GADD45B, HIF1A, IFNB1, MAOA, MAP3K4, MAPK10, MAPK8, MAPK9, MYC, NFKBIE, NGF, NTN4, RELB, SMAD4 (PMID 25234470)
- ADAM8, CMKLR1, CXCL12, FIBIN, GALNT15, MT1E, MT1G, MT2A, PDK4, PRSS56 (PMID 32870474)
- BAK1, BBC3, BCL2L1, BCL2L11, BIK, BNIP3 (PMID 18266926)
- CASP1, ELAVL1, HOTAIR, NLRP3, PYCARD (PMID 32968928)
- CASP3, FOS, GAPDH, JUN (PMID 14724376)
- IL1B, IL6, TNF (PMID 31228597)
- BACE1-AS, CDIP1 (PMID 35481549)
- BCL2, HRK (PMID 24399507)
- FABP2, SLC27A4 (PMID 24767308)
- KPNA4, UCA1 (PMID 36515797)
- MT-ND1, MT-ND6 (PMID 9914521)
- SIAH1, SNHG1 (PMID 29217406)
- SLC25A14, SLC25A27 (PMID 15948157)
- ARHGAP26 (PMID 33069733)
- BAX (PMID 17266988)
- BCL2L2 (PMID 26364587)
- CASP12 (PMID 25073091)
- DDIT3 (PMID 12111836)
- EVA1A (PMID 36078115)
- GADD45A (PMID 25469469)
- GSK3B (PMID 28484287)
- HMOX1 (PMID 21366594)
- KCNJ11 (PMID 16000145)
- LDHA (PMID 26768367)
- LINC00943 (PMID 34427876)
- LRRK2 (PMID 30720180)
- MCL1 (PMID 26264181)
- MIR134 (PMID 34773593)
- MIR210 (PMID 29030221)
- MIR34A (PMID 30221494)
- NEAT1 (PMID 29575151)
- NFE2L2 (PMID 30965670)
- PDIA2 (PMID 15353226)
- PPARGC1A (PMID 26141122)
- PPP1R15A (PMID 19135031)
- PRKN (PMID 16987221)
- REST (PMID 19631241)
- SH3KBP1 (PMID 18535749)
- SLC30A10 (PMID 28688763)
- SNCA (PMID 16678164)
- SOS1-IT1 (PMID 35279586)
- SP1 (PMID 34508910)
- STAT3 (PMID 28958159)
- TP53 (PMID 26357513)
- UCP2 (PMID 19763737)

1-Methyl-4-phenylpyridinium results in decreased expression of mRNA:
- ACTG1P9, ACTN3, ADGRB3, ALCAM, AMH, AMOTL2, ANKDD1B, ANKRD10, ANKRD30BL, APC, ARHGEF26, ARPP21, ARRDC4, ASF1B, ASPM, ASXL3, ATAD2, ATP2B1, ATP5F1AP1, MT-ATP6, ATP8B1, AURKB, B3GALT2, B3GAT2, BARHL2, BCLAF1, BIRC5, BMP2, BMP5, BNC2, BUB1, BZW1P1, C1QL4, CACNG8, CALM2P3, CALM2P4, CCN2, CCNA2, CCNB1, CCNB2, CDC42, CDC6, CDCA8, CDH10, CDH18, CDK1, CDR1, CENPF, CENPU, CENPW, CEP55, CHAF1A, CHN2, CHRDL1, CHRNB4, CLPTM1L, CLSTN2, CNTN5, MT-CO2, MT-CO3, COX6B1P1, CRABP1, CSRNP3, CTXN3, CUX2, MT-CYB, DCBLD2, DCLK1, DDX17, DEPDC1B, DHFR, DIAPH3, DIPK2A, DLGAP5, DNAJC22, DNAJC3, DNER, DRGX, DSCC1, DSEL, DUSP6, E2F2, E2F7, EBF1, EDIL3, ELAVL4, EOMES, EPC2, EPHA3, EPHA7, ETNK1, EXOC3-AS1, FAM13C, FAM171B, FAM181B, SACK1D, FAT4, FBXO5, FBXW7, FEN1, FIGN, FJX1, FLRT2, FOXJ1, FOXP2, FRMD4A, FUBP1, FXYD7, FZD1, G3BP2, GALR1, GAPDHP44, GAPDHP72, GBE1, GCNT4, GNAT3, GPR83, GRIA2, GTSE1, H2AC11, H2AC6, H2AX, H2BC12, H2BC21, H2BC8, H3C6, H4C8, HES3, HMGA2, HMMR, HNRNPDL, HNRNPM, HROB, HS3ST2, HS3ST3B1, HSP90B1, HSP90B2P, HSP90B3P, ID1, ID4, ING3, ISL1, ISL2, ISM1, JADE1, JAKMIP2, KCND2, KCNK10, KCTD12, KIF11 (PMID 24810058)
- KIF14, KIF15, KIF18B, KIF20B, KIF4A, KIFC1, KLHL4, LARGE1, LBH, LEF1, LHFPL6, LHX9, LIG1, LMNB1, LMO3, LNPEP, LRP1B, LRRN3, LRRN4CL, LSAMP, LSM11, LY6G5C, LYPD1, MACIR, MAD2L1, MAGI2, MAP4K4, MARCHF1, MCM10, MCM4, MEOX2, MGAT4C, MIR17HG, MIR1915HG, MMP16, MOB3B, MRM1, MTHFD2L, MYBL2, NBN, NCAM2, NCAPG, NCAPH, NCOA5, MT-ND1, MT-ND2, MT-ND3, MT-ND4, MT-ND5, MT-ND6, NDC80, NDUFS8, NEFM, NEGR1, NEIL3, NELL2, NGB, NGFR, NKAIN2, NOVA1, NR2F1, NR5A2, NRGN, NTN1, NUSAP1, NXPH2, ORC1, PANK1, PCDH11X, PCDH17, PCDH20, PCDH9, PCDHB4, PCLAF, PCNA, PDCD4, PENK, PIM2, PIMREG, PLPPR1, PLXNA2, PLXNA4, POU3F2, PPA2, PPP1R1C, PRKG1, PROM1, PRR11, PSPC1, PTCHD4, PTN, RAB30, RANP6, RASEF, RFC3, RMI2, RN7SL1, RNA18S5, RNA5-8SP2, RNF125, RNF152, RPL3P2, RPS12P26, RRM2, RUNX1T1, SALL3, SCML4, SCN3A, SCUBE3, SEMA3D, SEMA3E, SFMBT2, SFPQ, SFPQP1, SGO2, SLC24A3, SLC24A4, SLF1, SLITRK1, SLITRK5, SMC4, SMG9, SORBS1, SPOCK3, SREK1, SRSF10, SRSF3, SRSF6, SST, ST8SIA4, STC1, SUGT1, SYNCRIP, SYNPR, SYT6, TCF7L2, TDRG1, TMEFF2, TMEM178A, TMTC1, TOP2A, TP53, TPX2, TRA2A, TRH, TRIM13, TRIM58, TRPC4, TTC9, TTK (PMID 24810058)
- TXNIP, TYMS, UBE2C, UGDH, UNC5D, VCAN, VN1R48P, VSTM2A, VSTM2B, WDR62, WLS, XRCC2, ZBED6, ZBTB10, ZNF180, ZNF708, ZNF804A, ZNF85, ZWINT (PMID 24810058)
- CALM1, DDIT4, EGR1, EPAS1, MAOA, MAP2K5, MAP3K5, MAP3K6, MAP4K2, MAPK12, MAPK7, MAPK8IP1, NFATC4, PIM1, PLXNB1, PRKCD (PMID 25234470)
- APLN, CIART, FBXL8, SDCBP2-AS1, SLC30A2, SNAI3 (PMID 32870474)
- GPX4, S1PR3, SOD2, SPHK1 (PMID 24399507)
- MT-ATP8, NR4A2, RNR2 (PMID 36858342)
- MT-CO1, MT-ND4L (PMID 26102036)
- ESRRA, NRF1 (PMID 26141122)
- MYC, RBM3 (PMID 14649730)
- NFIB, SNHG12 (PMID 34783303)
- ABCC8 (PMID 16000145)
- ATP2B2 (PMID 24269647)
- BCL2 (PMID 17266988)
- BDNF (PMID 29030221)
- FMC1 (PMID 29371327)
- HMOX1 (PMID 28481321)
- MIR135B (PMID 28484287)
- MIR142 (PMID 34427876)
- MIR15B (PMID 29217406)
- MIR212 (PMID 29611404)
- MIR214 (PMID 35481549)
- MIR29A (PMID 36174668)
- MIR30B (PMID 32154657)
- MIR326 (PMID 32968928)
- MIR590 (PMID 27064872)
- MIR599 (PMID 30720180)
- MIR671 (PMID 36515797)
- NQO1 (PMID 30965670)
- SIRT1 (PMID 28851138)
- TH (PMID 26364587)
- TIMP2 (PMID 19883732)
- TXN (PMID 34732784)

1-Methyl-4-phenylpyridinium results in increased expression of protein:
- ANXA2, ATP5F1A, C1QBP, CAP1, EEF1A1, FUBP1, GAPDH, H1-5, H2AZ2, H3-4, HSP90AB1, HSP90B1, HSPA1L, HSPA5, HSPA6, HSPA9, HSPD1, IMMT, LRPPRC, MARCKS, MDH2, NUCLEOLIN, PDIA3, PHB2, POTEI, PPIA, PRDX3, SEPTIN7, SFXN1, SLC25A13, SLC25A3, SLC25A5, SLC25A6, SRCAP, SSBP1, TUBA1B, UBA52, VDAC1, VDAC2, VDAC3 (PMID 24675778)
- ASS1, ATF4, CBS, CTH, NQO1, PPP1R15A (PMID 24810058)
- ARHGAP26, NEAT1, RIPK1, RIPK3 (PMID 33069733)
- BAD, BAK1, BID, TRPM2 (PMID 27957685)
- CASP1, MYD88, PTGS2, TLR4 (PMID 34481870)
- ELAVL1, IL6, NLRP3, PYCARD (PMID 32968928)
- ASNS, HACD3, SF3A3 (PMID 24806433)
- BECN1, CTSB, LAMP2 (PMID 25017139)
- HIF1A, LDHA, VEGFA (PMID 26768367)
- BAX, BIK (PMID 18266926)
- BCL2, DNM1L (PMID 33472166)
- CASP3, TP53 (PMID 28481321)
- IL1B, TNF (PMID 18799798)
- MAP3K5, RELA (PMID 34732784)
- PARK, PINK1 (PMID 36078115)
- CDIP1 (PMID 35481549)
- CDKN1A (PMID 28185818)
- CYBB (PMID 30513525)
- EEF1A2 (PMID 37051183)
- GADD45A (PMID 25469469)
- GSK3B (PMID 28484287)
- HMOX1 (PMID 21366594)
- KPNA4 (PMID 34427876)
- LRRK2 (PMID 30720180)
- MAVS (PMID 36174668)
- MCL1 (PMID 26264181)
- NOS2 (PMID 26364587)
- PDIA2 (PMID 15353226)
- PTEN (PMID 31907031)
- SH3KBP1 (PMID 18535749)
- SIAH1 (PMID 29217406)
- SLC25A14 (PMID 15948157)
- SNCA (PMID 16678164)
- SP1 (PMID 34508910)
- STAT3 (PMID 28958159)
- TFRC (PMID 12523938)
- UCP2 (PMID 19763737)

1-Methyl-4-phenylpyridinium results in decreased expression of protein:
- AARS2, ATP5PB, BTF3, CAP1, CDK6, MT-CO2, DCXR, DDX24, EIF4H, ELFN1, GSTM2, H2BC12, HSD17B10, KARS1, LAMA4, LCP1, MCTS1, MPST, MRPL10, MRPL3, NDUFA9, NIPSNAP1, NSUN2, NUDT21, RPLP1, SCCPDH, SNRNP70, SNRPD1, SPTBN2, TOMM40, UBE2S, VDAC3 (PMID 24806433)
- ACTB, ACTBL2, ANXA3, ATP5PD, CFL1, CS, LMNA, NDUFS3, PKM, POTEE, RPSA, TUFM, VIM (PMID 24675778)
- ATP5F1A, MT-CO1, MTERF4, NDUFB8, SDHB, UQCRC2 (PMID 26102036)
- IGF1R, INSR, IRS1, IRS2, TH (PMID 26364587)
- COX4I1, PPARGC1A, TFAM (PMID 27366949)
- ESRRA, NRF1, PPARG (PMID 26141122)
- BCL2L1, PSPC1 (PMID 24810058)
- EVA1A, SQSTM1 (PMID 36078115)
- GPX1, SOD1 (PMID 33069733)
- MAP1LC3B, PARK7 (PMID 36629037)
- MTERF3, SDHAF4 (PMID 35904214)
- NDUFS1, SOD2 (PMID 36174668)
- PCNA, PIK3R3 (PMID 34773593)
- ATP2B2 (PMID 24269647)
- BCL2 (PMID 21295016)
- BDNF (PMID 29030221)
- CASP3 (PMID 17266988)
- CCND1 (PMID 15247282)
- CDK4 (PMID 26768367)
- CYBB (PMID 28851138)
- FMC1 (PMID 29371327)
- FOS (PMID 31381935)
- GDNF (PMID 27796870)
- HIF1A (PMID 20546814)
- HMGA2 (PMID 37822284)
- HMOX1 (PMID 28481321)
- NQO1 (PMID 30965670)
- PRKN (PMID 28688199)
- SIRT1 (PMID 25073091)
- SLC6A3 (PMID 30463061)
- SPHK1 (PMID 33414358)
- TIMP2 (PMID 19883732)
- TNFAIP6 (PMID 35773961)
- TXN (PMID 34732784)
- UCP2 (PMID 15948157)

1-Methyl-4-phenylpyridinium affects the expression of mRNA:
- ACP2, ADORA1, ANXA2, APOE, ATP5F1A, CALM3, CCND1, CDK3, CHRNA3, CRHR1, CSNK1A1, CSNK1D, DBH, DBN1, DDIT3, EPHA1, FURIN, GLB1, GRK3, GRM7, HSP90B1, IGF2R, LAMB1, LIMK1, LMAN1, LUM, MAP3K14, MCL1, NOS3, PAK1, PEBP1, PI4KA, PPP1CC, PPP2CB, PRKACA, PRKCA, PTPN11, PTPRM, RAB11A, RAB32, RAB5A, RAB5B, RBBP6, RHOA, SLC6A2, VDAC1, YWHAB (PMID 12710931)
- CACNB3, CALM1, DNAJB2, FBXO6, PIM1, PLXNB1, RNF5, SELENOS, TGFB3, UBE2G2 (PMID 25234470)
- PDK4 (PMID 32870474)
- PPARG (PMID 24767308)
- SH3KBP1 (PMID 24810058)
- UCP2 (PMID 15948157)

1-Methyl-4-phenylpyridinium results in decreased phosphorylation of protein:
- ESR1, ESR2, STAT3 (PMID 31381935)
- MAPK1, MAPK3 (PMID 28185818)
- MTOR, RPS6KB1 (PMID 25017139)
- AKT1 (PMID 35279586)
- CREB1 (PMID 24269647)
- RB1 (PMID 15247282)
- ULK1 (PMID 36629037)

1-Methyl-4-phenylpyridinium results in increased phosphorylation of protein:
- JUN, MAP3K5, MAPK9 (PMID 20946892)
- AKT1, MTOR (PMID 37051183)
- MAPK1, MAPK3 (PMID 26364587)
- NFKBIA, RELA (PMID 34427876)
- EIF2S1 (PMID 24810058)
- IRF3 (PMID 36174668)

1-Methyl-4-phenylpyridinium affects the expression of protein:
- BAX, BCL2 (PMID 29575151)
- JAG1, NOTCH1 (PMID 29611404)
- EVA1A (PMID 36078115)
- PHB1 (PMID 24675778)

1-Methyl-4-phenylpyridinium results in increased cleavage of protein:
- MAP3K1, RAF1 (PMID 10737593)
- CASP (PMID 33069733)
- CASP1 (PMID 32968928)
- CASP3 (PMID 22278385)
- PARP1 (PMID 20946892)

1-Methyl-4-phenylpyridinium results in increased activity of protein:
- CASP3 (PMID 12111836)
- CASP7 (PMID 24989254)
- CASP9 (PMID 31342299)
- MAPK8 (PMID 17240529)
- SOD2 (PMID 10737593)

1-Methyl-4-phenylpyridinium results in decreased activity of protein:
- ACHE (PMID 30529163)
- OGDH (PMID 18381761)
- SLC47A1 (PMID 16928787)
- SOD1 (PMID 35810264)

1-Methyl-4-phenylpyridinium results in increased expression of:
- ATF3, DDIT3, SNCA (PMID 27432061)
- DNM1L (PMID 21615675)

1-Methyl-4-phenylpyridinium results in increased secretion of protein:
- IL1B, TNF (PMID 28484287)
- IL6, LDHA (PMID 33069733)

1-Methyl-4-phenylpyridinium affects the localization of protein:
- AIFM1 (PMID 12880480)
- CYCS (PMID 15985439)
- REST (PMID 19631241)

1-Methyl-4-phenylpyridinium results in increased expression of protein modified form:
- CASP3 (PMID 25469469)
- CASP9 (PMID 31342299)
- PARP1 (PMID 28481321)

1-Methyl-4-phenylpyridinium results in decreased expression of:
- GDNF (PMID 27432061)
- KDM7A-DT (PMID 34773593)
- MIR1277 (PMID 33069733)

1-Methyl-4-phenylpyridinium affects the phosphorylation of protein:
- PRKAA1, PRKAA2 (PMID 36078115)

1-Methyl-4-phenylpyridinium results in decreased expression of mRNA alternative form:
- DLGAP4 (PMID 37822284)

1-Methyl-4-phenylpyridinium results in increased expression of protein alternative form:
- MAPT (PMID 25402454)

1-Methyl-4-phenylpyridinium results in increased splicing of mRNA:
- MAPT (PMID 25402454)

1-Methyl-4-phenylpyridinium affects the expression of protein alternative form:
- PRKN (PMID 28688199)

1-Methyl-4-phenylpyridinium results in decreased methylation of promoter:
- SNCA (PMID 23441691)

1-Methyl-4-phenylpyridinium results in increased oxidation of protein:
- TXN2 (PMID 17018646)

Interactions in context:
- 2-(4-morpholinyl)-8-phenyl-4H-1-benzopyran-4-one affects the reaction [1-Methyl-4-phenylpyridinium affects the expression of ACVR2B mRNA] (PMID 12710931)
- U 0126 affects the reaction [1-Methyl-4-phenylpyridinium affects the expression of ADAM17 mRNA] (PMID 12710931)
- ADCYAP1 protein inhibits the reaction [SNCA protein results in increased susceptibility to 1-Methyl-4-phenylpyridinium] (PMID 15888489)
- Selegiline inhibits the reaction [1-Methyl-4-phenylpyridinium affects the localization of AIFM1 protein] (PMID 12880480)
- 2-(4-morpholinyl)-8-phenyl-4H-1-benzopyran-4-one affects the reaction [1-Methyl-4-phenylpyridinium affects the expression of AKT1 mRNA] (PMID 12710931)
- 2-(4-morpholinyl)-8-phenyl-4H-1-benzopyran-4-one inhibits the reaction [1-Methyl-4-phenylpyridinium results in increased phosphorylation of AKT1 protein] (PMID 37051183)
- EEF1A2 protein affects the reaction [1-Methyl-4-phenylpyridinium results in increased phosphorylation of AKT1 protein] (PMID 37051183)
- SOS1-IT1 affects the reaction [1-Methyl-4-phenylpyridinium results in decreased phosphorylation of AKT1 protein] (PMID 35279586)
- Wortmannin inhibits the reaction [1-Methyl-4-phenylpyridinium results in increased phosphorylation of AKT1 protein] (PMID 37051183)
- AQP9 protein results in increased susceptibility to 1-Methyl-4-phenylpyridinium (PMID 29566083)
- ARHGAP26 protein inhibits the reaction [MIR1277 inhibits the reaction [1-Methyl-4-phenylpyridinium results in decreased expression of BCL2 protein]] (PMID 33069733)
- ARHGAP26 protein inhibits the reaction [MIR1277 inhibits the reaction [1-Methyl-4-phenylpyridinium results in decreased expression of GPX1 protein]] (PMID 33069733)
- ARHGAP26 protein inhibits the reaction [MIR1277 inhibits the reaction [1-Methyl-4-phenylpyridinium results in decreased expression of SOD1 protein]] (PMID 33069733)
- ARHGAP26 protein inhibits the reaction [MIR1277 inhibits the reaction [1-Methyl-4-phenylpyridinium results in increased expression of BAX protein]] (PMID 33069733)
- ARHGAP26 protein inhibits the reaction [MIR1277 inhibits the reaction [1-Methyl-4-phenylpyridinium results in increased secretion of IL1B protein]] (PMID 33069733)
- ARHGAP26 protein inhibits the reaction [MIR1277 inhibits the reaction [1-Methyl-4-phenylpyridinium results in increased secretion of IL6 protein]] (PMID 33069733)
- ARHGAP26 protein inhibits the reaction [MIR1277 inhibits the reaction [1-Methyl-4-phenylpyridinium results in increased secretion of LDHA protein]] (PMID 33069733)
- ARHGAP26 protein inhibits the reaction [MIR1277 inhibits the reaction [1-Methyl-4-phenylpyridinium results in increased secretion of TNF protein]] (PMID 33069733)
- MIR1277 inhibits the reaction [1-Methyl-4-phenylpyridinium results in increased expression of ARHGAP26 protein] (PMID 33069733)
- echinacoside inhibits the reaction [1-Methyl-4-phenylpyridinium results in increased expression of ATF3] (PMID 27432061)
- ATF4 protein promotes the reaction [1-Methyl-4-phenylpyridinium results in increased expression of SLC30A10 mRNA] (PMID 28688763)
- ATG5 protein affects the susceptibility to 1-Methyl-4-phenylpyridinium (PMID 23997112)
- ATG5 protein promotes the reaction [1-Methyl-4-phenylpyridinium results in increased cleavage of and results in increased activity of CASP3 protein] (PMID 23997112)
- ATP13A2 protein results in decreased susceptibility to 1-Methyl-4-phenylpyridinium analog (PMID 22847264)
- MTERF3 protein promotes the reaction [1-Methyl-4-phenylpyridinium results in increased expression of ATP5F1A protein] (PMID 35904214)
- BACE1-AS affects the reaction [1-Methyl-4-phenylpyridinium results in increased cleavage of CASP3 protein] (PMID 35481549)
- BACE1-AS affects the reaction [1-Methyl-4-phenylpyridinium results in increased secretion of IL1B protein] (PMID 35481549)
- BACE1-AS affects the reaction [1-Methyl-4-phenylpyridinium results in increased secretion of IL6 protein] (PMID 35481549)
- BACE1-AS affects the reaction [1-Methyl-4-phenylpyridinium results in increased secretion of TNF protein] (PMID 35481549)
- MIR214 affects the reaction [BACE1-AS affects the reaction [1-Methyl-4-phenylpyridinium results in increased cleavage of CASP3 protein]] (PMID 35481549)
- MIR214 affects the reaction [BACE1-AS affects the reaction [1-Methyl-4-phenylpyridinium results in increased secretion of IL1B protein]] (PMID 35481549)
- MIR214 affects the reaction [BACE1-AS affects the reaction [1-Methyl-4-phenylpyridinium results in increased secretion of IL6 protein]] (PMID 35481549)
- MIR214 affects the reaction [BACE1-AS affects the reaction [1-Methyl-4-phenylpyridinium results in increased secretion of TNF protein]] (PMID 35481549)
- Flufenamic Acid inhibits the reaction [1-Methyl-4-phenylpyridinium results in increased expression of BAD protein] (PMID 27957685)
- TRPM2 protein promotes the reaction [1-Methyl-4-phenylpyridinium results in increased expression of BAD protein] (PMID 27957685)
- Flufenamic Acid inhibits the reaction [1-Methyl-4-phenylpyridinium results in increased expression of BAK1 protein] (PMID 27957685)
- TRPM2 protein promotes the reaction [1-Methyl-4-phenylpyridinium results in increased expression of BAK1 protein] (PMID 27957685)
- 2,3,5,4'-tetrahydroxystilbene 2-O-glucopyranoside inhibits the reaction [1-Methyl-4-phenylpyridinium results in increased expression of BAX protein] (PMID 21497157, 28187263)
- 8-phenyl-6a,7,8,9,9a,10-hexahydro-6H-isoindolo(5,6-g)quinoxaline-7,9-dione inhibits the reaction [1-Methyl-4-phenylpyridinium results in increased expression of BAX mRNA] (PMID 20946892)
- astragaloside A inhibits the reaction [1-Methyl-4-phenylpyridinium results in increased expression of BAX protein] (PMID 22278385)
- atractylenolide I inhibits the reaction [1-Methyl-4-phenylpyridinium results in increased expression of BAX mRNA] (PMID 28481321)
- BAX protein affects the reaction [1-Methyl-4-phenylpyridinium results in increased cleavage of CASP3 protein] (PMID 22278385)
- BAX protein affects the susceptibility to 1-Methyl-4-phenylpyridinium (PMID 18266926)
- chikusetsusaponin V inhibits the reaction [1-Methyl-4-phenylpyridinium results in increased expression of BAX protein] (PMID 25073091)
- Curcumin inhibits the reaction [1-Methyl-4-phenylpyridinium results in increased expression of BAX protein] (PMID 30463061)
- ginkgetin inhibits the reaction [1-Methyl-4-phenylpyridinium results in increased expression of BAX protein] (PMID 25968939)
- INS protein inhibits the reaction [1-Methyl-4-phenylpyridinium results in increased expression of BAX mRNA] (PMID 26364587)
- INS protein inhibits the reaction [1-Methyl-4-phenylpyridinium results in increased expression of BAX protein] (PMID 26364587)
- KDM7A-DT inhibits the reaction [1-Methyl-4-phenylpyridinium results in increased expression of BAX protein] (PMID 34773593)
- KPNA4 protein inhibits the reaction [MIR671 mRNA inhibits the reaction [1-Methyl-4-phenylpyridinium results in increased expression of BAX protein]] (PMID 36515797)
- mangostin inhibits the reaction [1-Methyl-4-phenylpyridinium results in increased expression of BAX mRNA] (PMID 26357513)
- MIR1277 inhibits the reaction [1-Methyl-4-phenylpyridinium results in increased expression of BAX protein] (PMID 33069733)
- MIR1277 promotes the reaction [NEAT1 protein promotes the reaction [1-Methyl-4-phenylpyridinium results in increased expression of BAX protein]] (PMID 33069733)
- MIR134 affects the reaction [1-Methyl-4-phenylpyridinium results in increased expression of BAX protein] (PMID 34773593)
- MIR134 inhibits the reaction [KDM7A-DT inhibits the reaction [1-Methyl-4-phenylpyridinium results in increased expression of BAX protein]] (PMID 34773593)
- MIR671 affects the reaction [UCA1 affects the reaction [1-Methyl-4-phenylpyridinium results in increased expression of BAX protein]] (PMID 36515797)
- MIR671 mRNA inhibits the reaction [1-Methyl-4-phenylpyridinium results in increased expression of BAX protein] (PMID 36515797)
- NDFIP1 protein inhibits the reaction [1-Methyl-4-phenylpyridinium results in increased expression of BAX mRNA] (PMID 26300475)
- NDFIP1 protein inhibits the reaction [1-Methyl-4-phenylpyridinium results in increased expression of BAX protein] (PMID 26300475)
- NEAT1 mRNA affects the reaction [1-Methyl-4-phenylpyridinium affects the expression of BAX protein] (PMID 29575151)
- NEAT1 protein promotes the reaction [1-Methyl-4-phenylpyridinium results in increased expression of BAX protein] (PMID 33069733)
- PIK3R3 protein affects the reaction [MIR134 affects the reaction [1-Methyl-4-phenylpyridinium results in increased expression of BAX protein]] (PMID 34773593)
- Quercetin inhibits the reaction [squamosamide inhibits the reaction [1-Methyl-4-phenylpyridinium results in increased expression of BAX protein]] (PMID 21295016)
- rhodioloside inhibits the reaction [1-Methyl-4-phenylpyridinium results in increased expression of BAX protein] (PMID 28851138)
- Rosiglitazone inhibits the reaction [1-Methyl-4-phenylpyridinium results in increased expression of BAX mRNA] (PMID 17266988)
- sirtinol inhibits the reaction [rhodioloside inhibits the reaction [1-Methyl-4-phenylpyridinium results in increased expression of BAX protein]] (PMID 28851138)
- SNCA mRNA affects the reaction [1-Methyl-4-phenylpyridinium results in increased expression of BAX protein] (PMID 19646423)
- SOS1-IT1 affects the reaction [1-Methyl-4-phenylpyridinium results in increased expression of BAX protein] (PMID 35279586)
- sphingosine 1-phosphate inhibits the reaction [1-Methyl-4-phenylpyridinium results in increased expression of BAX mRNA] (PMID 24399507)
- squamosamide inhibits the reaction [1-Methyl-4-phenylpyridinium results in increased expression of BAX protein] (PMID 21295016)
- STUB1 protein inhibits the reaction [1-Methyl-4-phenylpyridinium results in increased expression of BAX protein] (PMID 33472166)
- UCA1 affects the reaction [1-Methyl-4-phenylpyridinium results in increased expression of BAX protein] (PMID 36515797)
- 2,3,5,4'-tetrahydroxystilbene 2-O-glucopyranoside inhibits the reaction [1-Methyl-4-phenylpyridinium results in decreased expression of BCL2 protein] (PMID 21497157, 28187263)
- 2-(4-morpholinyl)-8-phenyl-4H-1-benzopyran-4-one inhibits the reaction [amentoflavone inhibits the reaction [1-Methyl-4-phenylpyridinium results in decreased expression of BCL2 protein]] (PMID 28185818)
- 8-phenyl-6a,7,8,9,9a,10-hexahydro-6H-isoindolo(5,6-g)quinoxaline-7,9-dione inhibits the reaction [1-Methyl-4-phenylpyridinium results in decreased expression of BCL2 mRNA] (PMID 20946892)
- amentoflavone inhibits the reaction [1-Methyl-4-phenylpyridinium results in decreased expression of BCL2 protein] (PMID 28185818)
- atractylenolide I inhibits the reaction [1-Methyl-4-phenylpyridinium results in decreased expression of BCL2 mRNA] (PMID 28481321)
- chikusetsusaponin V inhibits the reaction [1-Methyl-4-phenylpyridinium results in decreased expression of BCL2 protein] (PMID 25073091)
- ginkgetin inhibits the reaction [1-Methyl-4-phenylpyridinium results in decreased expression of BCL2 protein] (PMID 25968939)
- INS protein inhibits the reaction [1-Methyl-4-phenylpyridinium results in decreased expression of BCL2 protein] (PMID 26364587)
- KPNA4 protein inhibits the reaction [MIR671 mRNA inhibits the reaction [1-Methyl-4-phenylpyridinium results in decreased expression of BCL2 protein]] (PMID 36515797)
- luteolin-7-glucoside inhibits the reaction [1-Methyl-4-phenylpyridinium results in decreased expression of BCL2 protein] (PMID 31381935)
- mangostin inhibits the reaction [1-Methyl-4-phenylpyridinium results in decreased expression of BCL2 mRNA] (PMID 26357513)
- MIR1277 inhibits the reaction [1-Methyl-4-phenylpyridinium results in decreased expression of BCL2 protein] (PMID 33069733)
- MIR1277 promotes the reaction [NEAT1 protein promotes the reaction [1-Methyl-4-phenylpyridinium results in decreased expression of BCL2 protein]] (PMID 33069733)
- MIR671 affects the reaction [UCA1 affects the reaction [1-Methyl-4-phenylpyridinium results in decreased expression of BCL2 protein]] (PMID 36515797)
- MIR671 mRNA inhibits the reaction [1-Methyl-4-phenylpyridinium results in decreased expression of BCL2 protein] (PMID 36515797)
- NDFIP1 protein inhibits the reaction [1-Methyl-4-phenylpyridinium results in decreased expression of BCL2 mRNA] (PMID 26300475)
- NDFIP1 protein inhibits the reaction [1-Methyl-4-phenylpyridinium results in decreased expression of BCL2 protein] (PMID 26300475)
- NEAT1 mRNA affects the reaction [1-Methyl-4-phenylpyridinium affects the expression of BCL2 protein] (PMID 29575151)
- NEAT1 protein promotes the reaction [1-Methyl-4-phenylpyridinium results in decreased expression of BCL2 protein] (PMID 33069733)
- Quercetin inhibits the reaction [squamosamide inhibits the reaction [1-Methyl-4-phenylpyridinium results in decreased expression of BCL2 protein]] (PMID 21295016)
- rhodioloside inhibits the reaction [1-Methyl-4-phenylpyridinium results in decreased expression of BCL2 protein] (PMID 28851138)
